The TMEM88 (TMEM88) Family (TC 9.B.389)
=======================================

Transporter Classification Database family. Class 9: Incompletely Characterized Transport Systems; subclass 9.B: Putative transport proteins. 4 transport systems.

9.B.389.1.1  Transmembrane protein 88 isoform 1 of 159 aas and 2 central TMSs. It plays a role in cancer by inhibiting the Wnt pathway (Xu et al. 2020).
Example: TMEM88 of Homo sapiens
Protein: NP_981956 - NP_981956.1 transmembrane protein 88 isoform 1 - Homo sapiens - 2 TMS

9.B.389.1.2  TMEM88 of 199 aas and 2 or 3 TMSs.
Example: TMEM88 of Suricata suricatta (meerkat)
Protein: XP_029804437.1 - transmembrane protein 88B - Suricata suricatta - 2 TMS

9.B.389.1.3  TMEM88B protein of 168 aas and 3 TMSs
Example: TMEM88B of Anabarilius grahami
Protein: ROL45212.1 - Transmembrane protein 88B - Anabarilius grahami - 3 TMS

9.B.389.1.4  Uncharacterized protein of 428 aas and 6 TMSs in a 2 + 1 + 2 + 1 arrangement. The second half of this protein resembles the other members of this family.
Example: UP of Scophthalmus maximus (turbot)
Protein: KAF0034929 - KAF0034929.1 hypothetical protein F2P81_012687 - Scophthalmus maximus - 6 TMS